A drug group

## Class
  Antibacterial
  DG01710  beta-Lactam antibiotic
  DG01714  Cephalosporin skeleton group
  DG01459  Oxacephem
  DG01776  Third-generation cephalosporin

The drug group described above: Latamoxef
KEGG drug group DG00575
Also called: Moxalactam

## Members
  D08109  Latamoxef (INN)
  D02198  Moxalactam disodium (USAN); Latamoxef sodium (JP19)  <JP>

## Comment
  ATC code: J01DD06
